Reflex, Biceps, Decreased
Organism: Homo sapiens
Source: DisGeNet, disease

Members (5):
1. ABAT, ATXN7, CHRNB2, PMP22, TTPA